Curated chemical-gene interactions, Comparative Toxicogenomics Database
Organism: Cavia

Interactions in context:
- the compound inhibits the reaction [Capsaicin results in increased expression of FOS protein] (PMID 8719796)

Compound: RPR 100893 (MeSH C089835)
